ESR2: pathway-derived functional interactions
Reactome functional interaction network. Organism: Homo sapiens.

- ESR2 acts on [activation, same complex, shared input] DDX54.
- ESR2 acts on [activation] GNA11, GNA14, GNA15, GNAL, GNAQ, GNAS, GNB1, GNG2, MAPK11, NOS3.
- ESR2 acts on [expression control] C3, CD68, CRHBP, CRYZ, EGFR, FOS, JUN, MAD2L1, NANOS3, OXT, PNRC1, POU1F1, PPARG, PTPRC, RARA, REXO4, STAT5A, TERT.
- ESR2 is acted on by [expression control] CTCF.
- ESR2 is functionally linked, without direction, to [same complex, shared input] ESR1, MED1, NCOA1, NCOA2, NCOA3, NCOR1, NCOR2, NEDD8, NR0B1, NR0B2, SMARCA4, SMARCB1, SMARCE1, UBA3, UBE2M, ZNF14.
- ESR2 is functionally linked, without direction, to [same complex] HSP90AA1, HSP90AB1, PPID, PTGES3.